Caption: Molecular regulatory models identified in plant–diazotrophic bacteria association. The main studies involve the recognition via 16S rRNA of the plant microbiome and the regulation of plant genes involved in nitrogen metabolism, phytohormone regulation, antioxidant metabolism, cell wall, and plant receptors involved in recognition of diazotrophic bacteria. Certain pathways lead to the promotion of growth and tolerance to biotic and abiotic stresses. Blue arrows: expression is up-regulated; Red arrows: expression is down-regulated; Gray arrow: flow of the pathway. ACC: 1-aminocyclopropane-1-carboxylic acid, AdoMet: adenosylmethionine, AFB2: Auxin signaling F-box 2, AFB4: Auxin Signaling F-Box 4, APX: ascorbate peroxidase, AUX/IAA31: Indole-3-Acetic Acid Inducible 31, CAT: Catalase, CES: cellulose synthase, CYP: cytochrome P450s, ERF: ethylene response elongation factor, ET: ethylene, ETR: Ethylene Receptors, FLS2: Flagellin-Sensing 2, GH3: Gretchen Hagen 3, GS: glutamine synthetase, ILL/ILR: IAA-Leucine Resistant (IRL)-Like, LAC: Laccase, N: nitrogen, NBS-LLR: Nucleotide-Binding Sites and Leucine-Rich Repeats, NR: nitrate reductase, NiR: nitrite reductase, rRNA: ribosomal RNA, SAUR: Small auxin-up RNA, UGT: UDP glucosyltransferases, WAK: Wall-Associated Kinases. Created with BioRender.com accessed on 31 August 2022.
Paper: The Impact of Non-Nodulating Diazotrophic Bacteria in Agriculture: Understanding the Molecular Mechanisms That Benefit Crops. Flávia Thiebaut, et al. Int J Mol Sci. 2022 Oct;23(19):11301. PMC9569789, F2
Pathway figure: Impact of Non-Nodulating Diazotrophic Bacteria in Agriculture: Understanding the Molecular Mechanisms That Benefit Crops
